MAPKAPK5
Type: protein
Organism: Homo sapiens
Identifier: Q8IW41
Protein name: MAP kinase-activated protein kinase 5

Curated causal relations that act on it:
1. MAPK1 (Mitogen-activated protein kinase 1) up-regulates MAPKAPK5 by phosphorylation at Thr182 (IDQGDLMtPQFTPYY).
  Evidence (PMID 21666810; Homo sapiens): Like mk2, mk5 could be phosphorylated and activated by p38mapk and erk2 in vitro, but not by sapk?/Jnk3
  Evidence (PMID 9628874; Homo sapiens, HeLa cell): Activated following phosphorylation at thr-182 by p38-alpha/mapk14, p38-beta/mapk11, erk2/mapk1, erk3/mapk6, and erk4/mapk4.
2. MAPK11 (Mitogen-activated protein kinase 11) up-regulates MAPKAPK5 by phosphorylation at Thr182 (IDQGDLMtPQFTPYY).
  Evidence (PMID 9628874; Homo sapiens, HeLa cell): Prak activity was regulated by p38alpha and p38beta both in vitro and in vivo and thr182 was shown to be the regulatory phosphorylation site.
3. MAPK14 (Mitogen-activated protein kinase 14) up-regulates the activity of MAPKAPK5 by phosphorylation at Thr182 (IDQGDLMtPQFTPYY).
  Evidence (PMID 9628874; Homo sapiens, HeLa cell): In hela cells, prak was activated in response to cellular stress and proinflammatory cytokines. Prak activity was regulated by p38alpha and p38beta both in vitro and in vivo and thr182 was shown to be the regulatory phosphorylation site.
4. MAPK4 (Mitogen-activated protein kinase 4) up-regulates the activity of MAPKAPK5 by phosphorylation at Thr182 (IDQGDLMtPQFTPYY).
  Evidence (PMID 20734105; Homo sapiens): ERK3, ERK4 and p38 MAPK can all phosphorylate MK5 at Thr 182 , , , - ], but it is not known whether these enzymes also can phosphorylate Ser 115 and whether this modification contributes to ERK3-, ERK4-, or p38 MAPK -regulated subcellular localization of MK5.
5. MAPK6 (Mitogen-activated protein kinase 6) up-regulates the activity of MAPKAPK5 by phosphorylation at Thr182 (IDQGDLMtPQFTPYY).
  Evidence (PMID 20734105; Homo sapiens): ERK3, ERK4 and p38 MAPK can all phosphorylate MK5 at Thr 182 , , , - ], but it is not known whether these enzymes also can phosphorylate Ser 115 and whether this modification contributes to ERK3-, ERK4-, or p38 MAPK -regulated subcellular localization of MK5.
6. SRC (Proto-oncogene tyrosine-protein kinase Src) up-regulates the quantity of MAPKAPK5 by phosphorylation at Tyr216 (IPTSPTPyTYNKSCD), Tyr188 (MTPQFTPyYVAPQVL).
  Evidence (PMID 26042227; Homo sapiens): These data strongly suggest that PRAK phosphorylation by Src on Y188 and Y216 drives the relocalization of PRAK to focal adhesion structures during cell adhesion.
7. TLK1 (Serine/threonine-protein kinase tousled-like 1) up-regulates the activity of MAPKAPK5 by phosphorylation at Ser386 (HENGAEDsNVALEKL), Ser160 (NLLFKDNsLDAPVKL), Ser354 (VSLKPLHsVNNPILR).
  Evidence (PMID 35064619; Homo sapiens, HEK-293 cell): We established that TLK1 phosphorylates MK5 on three residues (S160, S354 and S386), resulting in MK5 activation, and additionally, mobility shifts of MK5 also supported its phosphorylation by TLK1 in transfected HEK 293 cells.